Cofactor and Prosthetic Group Biosynthesis, Biotin Biosynthesis in Pseudomonas putida KT2440
Subsystem of iJN1463, a genome-scale metabolic model of Pseudomonas putida KT2440. It holds 15 reactions and 12 genes.

1. Malonyl-CoA methyltransferase (MALCOAMT)
   S-Adenosyl-L-methionine + Malonyl CoA → S-Adenosyl-L-homocysteine + Malonyl-CoA methyl ester  (cytosol)
   Genes: bioC [PP_0365]

2. 3-Oxo-glutaryl-[ACP] methyl ester synthase (OGMEACPS)
   H+ + Malonyl-[acyl-carrier protein] + Malonyl-CoA methyl ester → CO2 + CoA + 3-Oxo-glutaryl-[acyl-carrier protein] methyl ester  (cytosol)
   Genes: PP_4379 or PP_4545

3. 3-Oxo-glutaryl-[ACP] methyl ester reductase (OGMEACPR)
   H+ + NADPH + 3-Oxo-glutaryl-[acyl-carrier protein] methyl ester → 3-Hydroxyglutaryl-[acyl-carrier protein] methyl ester + NADP+  (cytosol)
   Genes: fabG [PP_1914]

4. 3-Oxo-glutaryl-[ACP] methyl ester dehydratase (OGMEACPD), EC 4.2.1.59
   3-Hydroxyglutaryl-[acyl-carrier protein] methyl ester → Enoylglutaryl-[acyl-carrier protein] methyl ester + H2O  (cytosol)
   Genes: fabZ [PP_1602]

5. Enoylglutaryl-[ACP] methyl ester reductase (EGMEACPR), EC 1.3.1.10
   Enoylglutaryl-[acyl-carrier protein] methyl ester + H+ + NADPH → Glutaryl-[acyl-carrier protein] methyl ester + NADP+  (cytosol)

6. 3-Oxo-pimeloyl-[ACP] methyl ester synthase (OPMEACPS)
   Glutaryl-[acyl-carrier protein] methyl ester + H+ + Malonyl-[acyl-carrier protein] → Acyl carrier protein + CO2 + 3-Oxo-pimeloyl-[acyl-carrier protein] methyl ester  (cytosol)
   Genes: fabB [PP_4175]

7. 3-Oxo-pimeloyl-[ACP] methyl ester reductase (OPMEACPR)
   H+ + NADPH + 3-Oxo-pimeloyl-[acyl-carrier protein] methyl ester → 3-Hydroxypimeloyl-[acyl-carrier protein] methyl ester + NADP+  (cytosol)
   Genes: fabG [PP_1914]

8. 3-Oxo-pimeloyl-[ACP] methyl ester dehydratase (OPMEACPD), EC 4.2.1.59
   3-Hydroxypimeloyl-[acyl-carrier protein] methyl ester → Enoylpimeloyl-[acyl-carrier protein] methyl ester + H2O  (cytosol)
   Genes: fabZ [PP_1602]

9. Enoylpimeloyl-[ACP] methyl ester reductase (EPMEACPR), EC 1.3.1.10
   Enoylpimeloyl-[acyl-carrier protein] methyl ester + H+ + NADPH → NADP+ + Pimeloyl-[acyl-carrier protein] methyl ester  (cytosol)

10. Pimeloyl-[ACP] methyl ester esterase (PMEACPE), EC 3.1.1.85
   H2O + Pimeloyl-[acyl-carrier protein] methyl ester → Methanol + Pimeloyl-[acyl-carrier protein]  (cytosol)
   Genes: bioH [PP_0364]

11. 8-amino-7-oxononanoate synthase (AOXSr2), EC 2.3.1.47
   L-Alanine + Pimeloyl-[acyl-carrier protein] → 8-Amino-7-oxononanoate + Acyl carrier protein + CO2  (cytosol)
   Genes: bioF [PP_0363]

12. Adenosylmethionine-8-amino-7-oxononanoate transaminase (AMAOTr), EC 2.6.1.62
   8-Amino-7-oxononanoate + S-Adenosyl-L-methionine ⇌ S-Adenosyl-4-methylthio-2-oxobutanoate + 7,8-Diaminononanoate  (cytosol)
   Genes: bioA [PP_4984]

13. Dethiobiotin synthase (DBTS), EC 6.3.3.3
   ATP + CO2 + 7,8-Diaminononanoate → ADP + Dethiobiotin + 3 H+ + Phosphate  (cytosol)
   Genes: bioD [PP_0366]

14. Biotin synthase (BTS5)
   [2Fe-2S] iron-sulfur cluster + S-Adenosyl-L-methionine + Dethiobiotin → [2Fe-1S] desulfurated iron-sulfur cluster + Biotin + 5'-Deoxyadenosine + H+ + L-Methionine  (cytosol)
   Genes: bioB [PP_0362]

15. Biotin acetyl CoA carboxylase ligase (BACCL), EC 6.3.4.10, 6.2.1.11, 6.3.4.15, 6.3.4.11, 6.3.4.9
   ATP + Biotin + H+ → Biotinyl 5 AMP + Diphosphate  (cytosol)
   Genes: birA [PP_0437]